# selenate reduction (PWY-6932)

Organism: Pseudomonas aeruginosa PAO1
Source: PAMDB

## Proteins
Sulfate adenylyltransferase subunit 2 (cysD, PA4443); Sulfate adenylyltransferase subunit 1 (cysN, PA4442)

## Metabolites
NADPH; glutathioselenol; hydrogen+selenide; NADP+; selenodiglutathione; H2O; glutathione+disulfide; AMP; selenite; glutathione; H+; ATP; selenate; adenosine+5%27-phosphoselenate; diphosphate